Simplified schematic overview of the signal transduction pathway of shade‐induced seed dormancy, early flowering, reduced branching, hyponasty and accelerated hypocotyl and petiole elongation
Light signalling shapes plant–plant interactions in dense canopies. Martina Huber, et al. Plant Cell Environ. 2021 Apr;44(4):1014-1029. PMC8049026, F2

Simplified schematic overview of the signal transduction pathway of shade‐induced seed dormancy, early flowering, reduced branching, hyponasty and accelerated hypocotyl and petiole elongation. Interactions between important proteins (light green) and hormones (dark green) are shown and result in the different SAS responses. See main text for details. Arrows, positive effect; inhibitors, negative effect; solid lines, confirmed interactions/known signalling pathways; dotted lines, exact mechanisms to be elucidated. Created with BioRender.com [Colour figure can be viewed at wileyonlinelibrary.com]

Possible Homo sapiens genes, matched automatically to the figure's text: COP1
